Signaling pathways mediated by high or mild oxygen on kallistatin regulation
Opposing Effects of Oxygen Regulation on Kallistatin Expression: Kallistatin as a Novel Mediator of Oxygen-Induced HIF-1-eNOS-NO Pathway. Julie Chao, et al. Oxid Med Cell Longev. 2017;2017:5262958. PMC5745740, Figure 5

Signaling pathways mediated by high or mild oxygen on kallistatin regulation. High oxygen through ROS generation stimulates JNK/FOXO1 signaling activation, leading to kallistatin inhibition; mild oxygen/hyperoxia through PKC activation stimulates kallistatin-mediated HIF-1 and eNOS synthesis in endothelial cells.

Automatic matches of the figure's words to Homo sapiens gene names (unchecked): NOS3, PRKCG, FOXO1, SETD2, PRKCD, PRKCE, PRKCQ, PRKCH, PRKCI, PRKCB, MAPK8, PRKCA, PRKD3, MAPK9, MAPK10, SERPINA4, PRKCZ
